# CAZyme families acting on alginate

Family to substrate map curated by dbCAN from CAZy.

CBM106: alginate binding
CBM96: Modules found with a large diversity of GH and PL families
PL14: exo-oligoalginate lyase (EC 4.2.2.26)
PL14: alginate lyase (unspecified) (EC 4.2.2.-)
PL14: poly(beta-mannuronate) lyase / M-specific alginate lyase (EC 4.2.2.3)
PL15: oligoalginate lyase / exo-alginate lyase (EC 4.2.2.26)
PL15: alginate lyase (EC 4.2.2.3)
PL17: exo-polyMG-alginate lyase (EC 4.2.2.26)
PL17: guluronate-specific alginate lyase (EC 4.2.2.11)
PL17: endo-polyMG-alginate lyase (EC 4.2.2.-)
PL17: alginate lyase (unspecified) (EC 4.2.2.-)
PL17: exo-b-D-mannuronate-alginate lyase (EC 4.2.2.-)
PL17: endo-b-D-mannuronate-alginate lyase (EC 4.2.2.3)
PL18: poly(alpha-L-guluronate) lyase / G-specific alginate lyase (EC 4.2.2.11)
PL18: alginate lyase (EC 4.2.2.3)
PL18: endo-polyMG-alginate lyase (EC 4.2.2.-)
PL18: endo-polyGM-alginate lyase (EC 4.2.2.-)
PL18: alginate lyase (unspecified) (EC 4.2.2.-)
PL31: poly(beta-mannuronate) lyase / M-specific alginate lyase (EC 4.2.2.3)
PL32: poly(beta-mannuronate) lyase / M-specific alginate lyase (EC 4.2.2.3)
PL34: alginate lyase (unspecified) (EC 4.2.2.-)
PL36: poly(beta-mannuronate) lyase / M-specific alginate lyase (EC 4.2.2.3)
PL38: endo-b-D-mannuronate-alginate lyase (EC 4.2.2.3)
PL38: guluronate-specific alginate lyase (EC 4.2.2.11)
PL38: exo-b-1,4-glucuronan lyase (EC 4.2.2.-)
PL38: endo-polyMG-alginate lyase (EC 4.2.2.-)
PL38: endo-polyGM-alginate lyase (EC 4.2.2.-)
PL39: endo-b-D-mannuronate-alginate lyase (EC 4.2.2.3)
PL39: guluronate-specific alginate lyase (EC 4.2.2.11)
PL39: endo-polyMG-alginate lyase (EC 4.2.2.-)
PL39: endo-polyGM-alginate lyase (EC 4.2.2.-)
PL41: endo-b-D-mannuronate-alginate lyase (EC 4.2.2.3)
PL5: alginate lyase (EC 4.2.2.3)
PL6: endo-polyMG-alginate lyase (EC 4.2.2.-)
PL6: endo-polyGM-alginate lyase (EC 4.2.2.-)
PL6: alginate lyase (unspecified) (EC 4.2.2.-)
PL6: exo-a-L-guluronate-alginate lyase (EC 4.2.2.-)
PL6: poly(alpha-L-guluronate) lyase / G-specific alginate lyase (EC 4.2.2.11)
PL6: oligoalginate lyase / exo-alginate lyase (EC 4.2.2.26)
PL6: alginate lyase (EC 4.2.2.3)
PL7: poly-(MG)-lyase / MG-specific alginate lyase (EC 4.2.2.-)
PL7: endo-polyGM-alginate lyase (EC 4.2.2.-)
PL7: alginate lyase (unspecified) (EC 4.2.2.-)
PL7: alpha-L-guluronate lyase / G-specific alginate lyase (EC 4.2.2.11)
PL7: oligoalginate lyase / exo-alginate lyase (EC 4.2.2.26)
PL7: poly(beta-mannuronate) lyase / M-specific alginate lyase (EC 4.2.2.3)
PL8: poly(beta-mannuronate) lyase / M-specific alginate lyase (EC 4.2.2.3)
PL44: endo-b-D-mannuronate-alginate lyase (EC 4.2.2.3)